TAB1: pathway-derived functional interactions
Reactome functional interaction network. Organism: Homo sapiens.

TAB1 acts on [activation, catalysis] MAP2K3, MAP2K6.
TAB1 acts on [activation, same complex, shared input] IRAK1, IRAK2, NOD1, NOD2, RIPK2.
TAB1 acts on [activation] ERC1, HIPK2, NLK.
TAB1 acts on [catalysis] MAP2K4, MAP2K7, RPS27A, UBA52, UBB, UBC.
TAB1 acts on and is acted on by [activation, catalysis, same complex, shared input] UBE2N, UBE2V1.
TAB1 acts on and is acted on by [activation, same complex, shared input] TRAF6.
TAB1 acts on and is inhibited (-) by [activation, catalysis, inhibition, same complex, shared input] IKBKG.
TAB1 acts on and is inhibited (-) by [activation, catalysis, inhibition] CHUK, IKBKB.
TAB1 acts on and is inhibited (-) by [catalysis, inhibition, same complex, same reaction, shared input] MAP3K7.
TAB1 is acted on by [activation, shared input] XIAP.
TAB1 is acted on by [activation] BMP2, BMP4, BMPR1A, BMPR1B, BMPR2, HJV, RGMA, RGMB, SMAD7, STRAP, TGFBR1, TGFBR2, WNT1.
TAB1 is acted on by [expression control] CTCF.
TAB1 is functionally linked, without direction, to [same complex, same reaction] TAB2, TAB3.
TAB1 is functionally linked, without direction, to [same complex, shared input] ALPK1, BIRC2, BIRC3, CD14, LY96, MAP3K3, PRKCQ, RBCK1, RIPK1, RNF31, SHARPIN, TICAM1, TICAM2, TIFA, TLR3, TLR4, TNF, TNFRSF1A, TRADD, TRAF2.
TAB1 is functionally linked, without direction, to [shared input] PRKG1.
TAB1 is inhibited by (-) [inhibition, same complex, shared input] MAPK14.
TAB1 is inhibited by (-) [inhibition, same complex] USP18.
TAB1 is inhibited by (-) [inhibition] CYLD, MAPK11, SMAD6, TNFAIP3.